Antioxidant Response via AMPK/Nrf2/HO-1 Signaling Pathway
New Insights into AMPK, as a Potential Therapeutic Target in Metabolic Dysfunction-Associated Steatotic Liver Disease and Hepatic Fibrosis. Haeun An, et al. Biomol Ther (Seoul). 2025 Jan 1;33(1). PMC11704404, F4

Antioxidant Response via AMPK/Nrf2/HO-1 Signaling Pathway. Under basal conditions, Nrf2, a master regulator of antioxidant response genes through the Antioxidant Response Element (ARE), is suppressed by KEAP1, which promotes its ubiquitination and degradation via E3 ligase activity. In response to oxidative stress, AMPK is activated and plays a dual role in promoting Nrf2 activity: it directly phosphorylates Nrf2 at specific serine residues, such as Ser448, and indirectly prevents its degradation by inhibiting the GSK-3β/βTrCP axis. This AMPK-mediated activation of Nrf2 leads to the enhanced expression of antioxidant genes, including HO-1, NQO-1, and SOD, which protect cells from oxidative damage caused by carbon monoxide, ROS, and hydrogen peroxide. Nuclear Factor Erythroid 2-Related Factor 2, Nrf2; Kelch-like ECH-associated protein 1, KEAP1; AMP-activated Protein Kinase, AMPK; Glycogen Synthase Kinase-3 Beta, GSK-3β; Beta-transducin repeat-containing protein, βTrCP; Heme Oxygenase-1, HO-1; NAD(P)H Quinone Dehydrogenase 1, NQO-1; Superoxide Dismutase, SOD; Reactive Oxygen Species, ROS

Candidate Homo sapiens genes, from OCR of the figure and alias matching: KEAP1, PRKAA1, PRKAA2, PRKAB1, PRKAB2, PRKAG1, PRKAG2, PRKAG3, PSMA1, PSMA2, PSMA3, PSMA4, PSMA5, PSMA6, PSMA7, PSMA8, PSMB1, PSMB10, PSMB2, PSMB3, PSMB4, PSMB5, PSMB6, PSMB7, PSMB8, PSMB9, PSMC1, PSMC2, PSMC3, PSMC4, PSMC5, PSMC6, PSMD1, PSMD10, PSMD11, PSMD12, PSMD13, PSMD14, PSMD2, PSMD3, PSMD4, PSMD5, PSMD6, PSMD7, PSMD8, PSMD9, PSME1, PSME2, PSME3, PSMF1, SEM1, USP5, GABPA, NFE2L2, ACTA1, ACTA2, ACTB, ACTC1, ACTG1, ACTG2, NQO1, SOD1, SOD2, SOD3, HMOX1
